Reaction: menaquinol-8 + NADP(+) = menaquinone-8 + H(+) + NADPH
Mass and charge balanced.

The same reaction in each source database:
- Rhea: menaquinone-8 + NADPH + H(+) = menaquinol-8 + NADP(+)
- ModelSEED: NADPH + H+ + Menaquinone 8 = NADP + Menaquinol 8
- VMH: Nicotinamide adenine dinucleotide phosphate - reduced + h + Menaquinone 8 => Nicotinamide adenine dinucleotide phosphate + Menaquinol 8

Names: NADPH Quinone Reductase (Menaquinone-8); NADPHQR3
EC numbers: 1.6.99.6 (Transferred entry: 1.6.5.10)
Source identifiers: Rhea 29115, ModelSEED rxn08978, VMH NADPHQR3
MetaNetX MNXR195515
